Xylan degradation in Fibrobacter succinogenes (strain ATCC 19169 / S85)

Class: Glycan degradation

Member: Endo-1,4-beta-xylanase C, gene xynC (Fisuc_0362), UniProt P35811, EC 3.2.1.8
  Endohydrolysis of (1->4)-beta-D-xylosidic linkages in xylans.
